# SLC48A1
Organism: Homo sapiens
Protein name: Heme transporter HRG1

Ligands in cell-cell communication lists:
1. Heme: listed by MEBOCOST; metabolite transporter; PMID 18418376